Cd320 (MGI:MGI:1860083)
Organism: Mus musculus
Type: Gene Ontology causal activity model

Annotated activities:
- Cd320 has cobalamin binding [sequence orthology: GO_REF:0000008]
- Cd320 acts causally upstream of or within regulation of vitamin metabolic process [mutant phenotype: PMID 23430977]
Other statements:
- Cd320 (located in plasma membrane) [sequence orthology: GO_REF:0000008]